VPS53
Organism: Homo sapiens
Identifier: Q5VIR6
Protein name: Vacuolar protein sorting-associated protein 53 homolog

Regulation collected from pathway and interaction resources:
AR (Androgen receptor) regulates transcription of VPS53 [HTRIdb; PMID 20610535]
E2F4 (Transcription factor E2F4) regulates transcription of VPS53 [HTRIdb; PMID 17531812]
Binding partners, no direction known: VPS50 [HINT, IntAct; PMID 25799061, 33961781]; VPS52 [HINT, HPRD; PMID 20685960, 28542518, 15878329]; VPS54 [HINT, IntAct; PMID 20685960, 25799061, 33961781]

Intercellular roles and location: intracellular